Thiamine diphosphate biosynthesis in Staphylococcus aureus (strain JH1)

Class: Cofactor biosynthesis

Member: Probable tRNA sulfurtransferase, gene thiI (SaurJH1_1806), UniProt A6U2I2, EC 2.8.1.4
  [ThiI sulfur-carrier protein]-S-sulfanyl-L-cysteine + a uridine in tRNA + 2 reduced [2Fe-2S]-[ferredoxin] + ATP + H(+) = [ThiI sulfur-carrier protein]-L-cysteine + a 4-thiouridine in tRNA + 2 oxidized [2Fe-2S]-[ferredoxin] + AMP + diphosphate [RHEA:24176]
  [ThiS sulfur-carrier protein]-C-terminal Gly-Gly-AMP + S-sulfanyl-L-cysteinyl-[cysteine desulfurase] + AH2 = [ThiS sulfur-carrier protein]-C-terminal-Gly-aminoethanethioate + L-cysteinyl-[cysteine desulfurase] + A + AMP + 2 H(+) [RHEA:43340]
  Location: Cytoplasm
  Function: Catalyzes the ATP-dependent transfer of a sulfur to tRNA to produce 4-thiouridine in position 8 of tRNAs, which functions as a near-UV photosensor. Also catalyzes the transfer of sulfur to the sulfur carrier protein ThiS, forming ThiS-thiocarboxylate. This is a step in the synthesis of thiazole, in the thiamine biosynthesis pathway. The sulfur is donated as persulfide by IscS.
  Evidence for the pathway: by sequence model

Sub-pathway: 4-methyl-5-(2-phosphoethyl)-thiazole from 5-(2-hydroxyethyl)-4-methylthiazole
Step 1 of 1: Hydroxyethylthiazole kinase, gene thiM (SaurJH1_2167), UniProt A6U3H8, EC 2.7.1.50
  5-(2-hydroxyethyl)-4-methylthiazole + ATP = 4-methyl-5-(2-phosphooxyethyl)-thiazole + ADP + H(+) [RHEA:24212]
  Cofactors: Mg(2+)
  Function: Catalyzes the phosphorylation of the hydroxyl group of 4-methyl-5-beta-hydroxyethylthiazole (THZ).
  Evidence for the pathway: by sequence model

Sub-pathway: thiamine phosphate from 4-amino-2-methyl-5-diphosphomethylpyrimidine and 4-methyl-5-(2-phosphoethyl)-thiazole
Step 1 of 1: Thiamine-phosphate synthase, gene thiE (SaurJH1_2166), UniProt A6U3H7, EC 2.5.1.3
  2-[(2R,5Z)-2-carboxy-4-methylthiazol-5(2H)-ylidene]ethyl phosphate + 4-amino-2-methyl-5-(diphosphooxymethyl)pyrimidine + 2 H(+) = thiamine phosphate + CO2 + diphosphate [RHEA:47844]
  2-(2-carboxy-4-methylthiazol-5-yl)ethyl phosphate + 4-amino-2-methyl-5-(diphosphooxymethyl)pyrimidine + 2 H(+) = thiamine phosphate + CO2 + diphosphate [RHEA:47848]
  4-methyl-5-(2-phosphooxyethyl)-thiazole + 4-amino-2-methyl-5-(diphosphooxymethyl)pyrimidine + H(+) = thiamine phosphate + diphosphate [RHEA:22328]
  Cofactors: Mg(2+)
  Evidence for the pathway: by sequence model
